# photosystem II CP47 chlorophyll apoprotein
KEGG ortholog K02704
Symbol: psbB

Pathways
* Photosynthesis (map00195)
* Metabolic pathways (map01100)

Modules
* Photosystem II (M00161)

Functional classification
* KEGG Orthology (KO) > Brite Hierarchies > Protein families: metabolism > Photosynthesis proteins
* Photosynthesis proteins > Photosystem and electron transport system > Photosystem II (P680 chlorophyll a) [OT] > Main subunits

Genes in model organisms
* Arabidopsis thaliana (thale cress): psbB
* Oryza sativa japonica (Japanese rice): 136353720, psbB
* Synechocystis sp. PCC 6803: psbB
